Organism: Homo sapiens
Source: CORUM
Purification: anti tag coimmunoprecipitation
Reference: PMID 15100233

Subunits (7):
- MRE11 (MRE11 double strand break repair nuclease): Double-strand break repair protein MRE11
- PARP1 (poly(ADP-ribose) polymerase 1): Poly [ADP-ribose] polymerase 1
- RAD50 (RAD50 double strand break repair protein): DNA repair protein RAD50
- TERF2 (telomeric repeat binding factor 2): Telomeric repeat-binding factor 2
- TERF2IP (TERF2 interacting protein): Telomeric repeat-binding factor 2-interacting protein 1
- XRCC5 (X-ray repair cross complementing 5): X-ray repair cross-complementing protein 5
- XRCC6 (X-ray repair cross complementing 6): X-ray repair cross-complementing protein 6

Complex: Rap1 complex
This complex is responsible for proper maintenance of telomere length and structure. Rad50, Mre11 and Ku86 are recruited to Rap1 independent of TRF2. PARP1, however, most likely interacts with Rap1 through TRF2.
Functions: telomere maintenance; DNA binding; nucleus; DNA damage response
